MNXR195392: hydroxy ornithine acylase

Reaction: 3-methyl-(2E)-glutaconyl-CoA (MNXM1364678) + N(5)-hydroxy-L-ornithine (MNXM6354) = methylglutaconyl hydroxy ornithine (MNXM148350) + CoA (MNXM727276)
Mass and charge balanced.
Compounds:
- 3-methyl-(2E)-glutaconyl-CoA (MNXM1364678; chebi:57346), C27H37N7O19P3S, charge -5, SMILES C/C(=C\C(=O)SCCNC(=O)CCNC(=O)[C@H](O)C(C)(C)COP(=O)([O-])OP(=O)([O-])OC[C@H]1O[C@@H](N2C=NC3=C2N=CN=C3N)[C@H](O)[C@@H]1OP(=O)([O-])[O-])CC(=O)[O-]
- N(5)-hydroxy-L-ornithine (MNXM6354; chebi:78275), C5H12N2O3, charge 0, SMILES [NH3+][C@@H](CCCNO)C(=O)[O-]
- methylglutaconyl hydroxy ornithine (MNXM148350; metacycM:CPD-17186), C11H17N2O6, charge -1, SMILES C/C(=C\C(=O)N(O)CCCC([NH3+])C(=O)[O-])CC(=O)[O-]
- CoA (MNXM727276; chebi:57287), C21H32N7O16P3S, charge -4, SMILES CC(C)(COP(=O)([O-])OP(=O)([O-])OC[C@H]1O[C@@H](N2C=NC3=C2N=CN=C3N)[C@H](O)[C@@H]1OP(=O)([O-])[O-])[C@@H](O)C(=O)NCCC(=O)NCCS
EC numbers: 3.5.1

The same reaction in each source database:
- MetaCyc RXN-15950 (hydroxy ornithine acylase): 3-methylglutaconyl-CoA + N5-hydroxy-L-ornithine => methylglutaconyl hydroxy ornithine + coenzyme A
- ModelSEED rxn47788 (hydroxy ornithine acylase): 3-Methylglutaconyl-CoA + N5-hydroxy-L-ornithine = CoA + methylglutaconyl hydroxy ornithine
